Ligand: [3H]PGF2α
Type: synthetic organic

Targets:
1. FP receptor [Ptgfr] (agonist, full agonist; pKd 8.9; mouse; PMID 8288601)
2. FP receptor [PTGFR] (agonist, full agonist; pKd 8.1-9.0; human; PMID 16604093, 10634944, 8300593)